Pathway: L-threonine biosynthesis
Organism: Staphylococcus aureus (strain Mu50 / ATCC 700699)

Class: Amino-acid biosynthesis

Sub-pathway: L-threonine from L-aspartate
Step 4 of 5: Homoserine kinase, gene thrB (SAV1330), UniProt P65228, EC 2.7.1.39
  L-homoserine + ATP = O-phospho-L-homoserine + ADP + H(+) [RHEA:13985]
  Location: Cytoplasm
  Function: Catalyzes the ATP-dependent phosphorylation of L-homoserine to L-homoserine phosphate.
  Evidence for the pathway: by sequence model
